Curated chemical-gene interactions, Comparative Toxicogenomics Database
Organism: Sturnus vulgaris

Interactions in context:
- NPVF results in decreased secretion of the compound (PMID 21771888)

Compound: Testosterone (MeSH D013739)
